Pathway figure: Novel protein signatures suggest progression to muscular invasiveness in bladder cancer
Paper: Novel protein signatures suggest progression to muscular invasiveness in bladder cancer. Magnus Berle, et al. PLoS One. 2018;13(11):e0206475. PMC6231613, F3
Automatic matches of the figure's words to Homo sapiens gene names (unchecked): RICTOR, XBP1, TP53, CST5, POLG, SLC26A2, JAG1, KIF23, SLC38A1, ELMO3, CNOT11, PRR9, FADS2, SLC4A2, ELF4, MTOR
Automatic matches of the figure's words to Mus musculus gene names (unchecked): Rictor, Xbp1, Polg, Slc26a2, Jag1, Kif23, Slc38a1, Elmo3, Cnot11, Prr9, Fads2, Slc4a2, Elf4, Mtor

Caption: a) Scheme depicting the experimental design of the proteome comparison strategy. b) Table of the predicted upstream regulators responsible for the deregulated proteomic fingerprint observed in the outlier samples. c) Table of the canonical pathways revealed by the pathway analysis in the analyzed DE protein list.
